Pathway figure: NUDX23 influences carotenoid biosynthesis by interacting with and enhancing the stability of the PSY-GGPPS complex, promoting phytoene generation
Paper: Promoting carotenoid biosynthesis in the NUD(X23). Guy Levin, et al. Plant Cell. 2024 May;36(5). PMC11062433, F1
Text mining of the figure suggests these Homo sapiens genes: CTSL, NLN, GGPS1, SLC26A4, PTGDS

Caption: NUDX23 influences carotenoid biosynthesis by interacting with and enhancing the stability of the PSY-GGPPS complex, promoting phytoene generation. Further processing of phytoene in the carotenoid biosynthetic pathway provides essential carotenoids to the plant. Selected carotenoids and enzymes are shown
